Regulon: NrtR regulon
Species: Kocuria rhizophila DC2201
Database: RegPrecise 3
Biological process: NAD biosynthesis
Effector: Adenosine diphosphate ribose
Regulator family: NrtR
Regulator locus tag: KRH_00470
Regulog: NrtR - Micrococcineae
Regulator type: Transcription factor
Regulation mode: repressor
Size: 4 genes in 1 operons
Method: comparative genomics reconstruction; positions are relative to the first gene's start codon

Regulated operons:
Operon nrtR-nadA-nadB-nadC
  Site: TTAGTGTCACAGTGACTTTTA at -80 (score 5.7)
  nrtR (KRH_00470): Nudix-related transcriptional regulator NrtR
  nadA (KRH_00460): Quinolinate synthetase (EC 4.1.99.-)
  nadB (KRH_00450): L-aspartate oxidase (EC 1.4.3.16)
  nadC (KRH_00440): Quinolinate phosphoribosyltransferase [decarboxylating] (EC 2.4.2.19)
